RNASeq analysis of drought-stressed guayule reveals the role of gene transcription for modulating rubber, resin, and carbohydrate synthesis
RNASeq analysis of drought-stressed guayule reveals the role of gene transcription for modulating rubber, resin, and carbohydrate synthesis. Chen Dong, et al. Sci Rep. 2021;11:21610. PMC8566568, F5

Expression of transcripts involved in mevalonate pathway (MVA), methylerythritol phosphate pathways (MEP) and rubber particle associated genes. Lower right, schematic model of the rubber biosynthetic machinery. Relative differential expression showed by a color gradient from low (blue) to high (red). Asterisks indicate significant differential expression (FDR < 0.05 and log2 fold-change > 2). Black dot sizes proportional to the expression level.

Automatic matches of the figure's words to Homo sapiens gene names (unchecked): ACAT1, ACAT2, KLHL27
